Synb (MGI:MGI:3045308)
GO-CAM causal activity model. Organism: Mus musculus.

Annotated activities:
- Synb acts causally upstream of or within myoblast fusion (occurs in male organism) [mutant phenotype: PMID 27589388]
- Synb acts causally upstream of or within myoblast fusion involved in skeletal muscle regeneration (occurs in male organism) [mutant phenotype: PMID 27589388]
- Synb acts causally upstream of or within myoblast fusion [mutant phenotype: PMID 27589388]
- Synb acts causally upstream of or within syncytium formation by cell-cell fusion (occurs in extraembryonic component) [mutant phenotype: PMID 22032925]
- Synb acts causally upstream of or within skeletal muscle tissue development (occurs in male organism) [mutant phenotype: PMID 27589388]
- Synb acts causally upstream of or within syncytium formation by cell-cell fusion [direct assay: PMID 15644441]
- Synb acts causally upstream of or within labyrinthine layer blood vessel development (results in development of extraembryonic component) [mutant phenotype: PMID 22032925]
- Synb has no recorded molecular function [no data found: GO_REF:0000015]
Other statements:
- Synb has no recorded location [no data found: GO_REF:0000015]